2-amino-4-hydroxy-6-hydroxymethyldihydropteridine diphosphokinase
Rhea reaction RHEA:11412

Enzyme classification: EC 2.7.6.3, 2-amino-4-hydroxy-6-hydroxymethyldihydropteridine diphosphokinase
Equation: 6-hydroxymethyl-7,8-dihydropterin + ATP = (7,8-dihydropterin-6-yl)methyl diphosphate + AMP + H(+)
Left side:
- 6-hydroxymethyl-7,8-dihydropterin [2-amino-6-(hydroxymethyl)-7,8-dihydropteridin-4-one]: CHEBI:44841; formula C7H9N5O2, charge 0; SMILES Nc1nc2c(c(=O)[nH]1)N=C(CO)CN2
- ATP [ATP(4−)]: CHEBI:30616; formula C10H12N5O13P3, charge -4; SMILES Nc1ncnc2c1ncn2[C@@H]1O[C@H](COP(=O)([O-])OP(=O)([O-])OP(=O)([O-])[O-])[C@@H](O)[C@H]1O
Right side:
- (7,8-dihydropterin-6-yl)methyl diphosphate [(7,8-dihydropterin-6-yl)methyl diphosphate(3−)]: CHEBI:72950; formula C7H8N5O8P2, charge -3; SMILES Nc1nc2c(c(=O)[nH]1)N=C(COP(=O)([O-])OP(=O)([O-])[O-])CN2
- AMP [adenosine 5'-monophosphate(2−)]: CHEBI:456215; formula C10H12N5O7P, charge -2; SMILES Nc1ncnc2c1ncn2[C@@H]1O[C@H](COP(=O)([O-])[O-])[C@@H](O)[C@H]1O
- H(+) [hydron]: CHEBI:15378; formula H, charge 1; SMILES [H+]
Reaction SMILES (left to right): NC1=NC2=C(N=C(CO)CN2)C(=O)N1.NC1=NC=NC2=C1N=CN2[C@@H]1O[C@H](COP(=O)([O-])OP(=O)([O-])OP(=O)([O-])[O-])[C@@H](O)[C@H]1O>>NC1=NC2=C(N=C(COP(=O)([O-])OP(=O)([O-])[O-])CN2)C(=O)N1.NC1=NC=NC2=C1N=CN2[C@@H]1O[C@H](COP(=O)([O-])[O-])[C@@H](O)[C@H]1O.[H+]
Status: approved, chemically balanced.
Gene Ontology function: GO:0003848 2-amino-4-hydroxy-6-hydroxymethyldihydropteridine diphosphokinase activity
Cross-references: EcoCyc H2PTERIDINEPYROPHOSPHOKIN-RXN; MetaCyc H2PTERIDINEPYROPHOSPHOKIN-RXN; KEGG R03503

Enzymes curated in Swiss-Prot (41 proteins, 40 organisms):
- Arabidopsis thaliana (Mouse-ear cress): CytHPPK/DHPS, Folate synthesis bifunctional protein (Q1ENB6; experimental; PMID:17289662); MitHPPK/DHPS, Folate synthesis bifunctional protein, mitochondrial (Q9SZV3; by similarity)
- Escherichia coli (strain K12): folK, 2-amino-4-hydroxy-6-hydroxymethyldihydropteridine pyrophosphokinase (P26281; physiological direction left-to-right; experimental; PMID:1325970)
- Methanocaldococcus jannaschii (strain ATCC 43067 / DSM 2661 / JAL-1 / JCM 10045 / NBRC 100440) (Methanococcus jannaschii): mptE, 6-hydroxymethyl-7,8-dihydropterin pyrophosphokinase (Q59028; experimental; PMID:22931285)
- Pisum sativum (Garden pea) (Lathyrus oleraceus): MitHPPK/DHPS, Folate synthesis bifunctional protein, mitochondrial (O04862; experimental; PMID:9118956)
- Pneumocystis carinii: fol1, Folic acid synthesis protein fol1 (P29251; experimental; PMID:7543066, PMID:7950384, PMID:8397083)
- Pyrococcus furiosus (strain ATCC 43587 / DSM 3638 / JCM 8422 / Vc1): mptE, 6-hydroxymethyl-7,8-dihydropterin pyrophosphokinase (Q8U2A9; experimental; PMID:22931285)
- Saccharomyces cerevisiae (strain ATCC 204508 / S288c) (Baker's yeast): FOL1, Folic acid synthesis protein FOL1 (P53848; experimental; PMID:15169867)
- Streptococcus pneumoniae serotype 4 (strain ATCC BAA-334 / TIGR4): sulD, Bifunctional folate synthesis protein (P22291; experimental; PMID:2168367, PMID:8385663)
- Aquifex aeolicus (strain VF5): folK, 2-amino-4-hydroxy-6-hydroxymethyldihydropteridine pyrophosphokinase (O66550; by similarity)
- Bacillus subtilis (strain 168): folK, 2-amino-4-hydroxy-6-hydroxymethyldihydropteridine pyrophosphokinase (P29252; by similarity)
- Campylobacter jejuni subsp. jejuni serotype O:2 (strain ATCC 700819 / NCTC 11168): folK, 2-amino-4-hydroxy-6-hydroxymethyldihydropteridine pyrophosphokinase (Q9PJ54; by similarity)
- Chlamydia caviae (strain ATCC VR-813 / DSM 19441 / 03DC25 / GPIC) (Chlamydophila caviae): folKP, Folate synthesis bifunctional protein (Q821E2)
- Chlamydia muridarum (strain MoPn / Nigg): folKP, Folate synthesis bifunctional protein (P82602)
- Chlamydia pneumoniae (Chlamydophila pneumoniae): folKP, Folate synthesis bifunctional protein (Q9Z7E8)
- Chlamydia trachomatis serovar D (strain ATCC VR-885 / DSM 19411 / UW-3/Cx): folKP, Folate synthesis bifunctional protein (O84619)
- Dictyostelium discoideum (Social amoeba): fol1, Folic acid synthesis protein FOL1 (Q54YD9; by similarity)
- Haemophilus influenzae (strain ATCC 51907 / DSM 11121 / KW20 / Rd): folK, 2-amino-4-hydroxy-6-hydroxymethyldihydropteridine pyrophosphokinase (P43777; by similarity)
- Helicobacter pylori (strain ATCC 700392 / 26695) (Campylobacter pylori): folK, 2-amino-4-hydroxy-6-hydroxymethyldihydropteridine pyrophosphokinase (O25680; by similarity)
- Helicobacter pylori (strain J99 / ATCC 700824) (Campylobacter pylori J99): folK, 2-amino-4-hydroxy-6-hydroxymethyldihydropteridine pyrophosphokinase (Q9ZM35; by similarity)
- Lactococcus lactis subsp. cremoris (strain MG1363): folKE, Bifunctional protein FolKE (Q8GJP4)
- Lactococcus lactis subsp. lactis (strain IL1403) (Streptococcus lactis): folKE, Bifunctional protein FolKE (Q9CGE3)
- Methanothermobacter thermautotrophicus (strain ATCC 29096 / DSM 1053 / JCM 10044 / NBRC 100330 / Delta H) (Methanobacterium thermoautotrophicum): mptE, 6-hydroxymethyl-7,8-dihydropterin pyrophosphokinase (O27637; by sequence model)
- Methylorubrum extorquens (strain ATCC 14718 / DSM 1338 / JCM 2805 / NCIMB 9133 / AM1) (Methylobacterium extorquens): folK, 2-amino-4-hydroxy-6-hydroxymethyldihydropteridine pyrophosphokinase (P71512; by similarity)
- Mycobacterium bovis (strain ATCC BAA-935 / AF2122/97): folK, 2-amino-4-hydroxy-6-hydroxymethyldihydropteridine pyrophosphokinase (P64144; by similarity)
- Mycobacterium leprae (strain TN): folK, 2-amino-4-hydroxy-6-hydroxymethyldihydropteridine pyrophosphokinase (O69528; by similarity)
- Mycobacterium tuberculosis (strain ATCC 25618 / H37Rv): folK, 2-amino-4-hydroxy-6-hydroxymethyldihydropteridine pyrophosphokinase (P9WNC7; by similarity)
- Mycobacterium tuberculosis (strain CDC 1551 / Oshkosh): folK, 2-amino-4-hydroxy-6-hydroxymethyldihydropteridine pyrophosphokinase (P9WNC6; by similarity)
- Porphyromonas gingivalis (strain ATCC 33277 / DSM 20709 / CIP 103683 / JCM 12257 / NCTC 11834 / 2561): folK, 2-amino-4-hydroxy-6-hydroxymethyldihydropteridine pyrophosphokinase (B2RI92; by similarity)
- Porphyromonas gingivalis (strain ATCC BAA-308 / W83): folK, 2-amino-4-hydroxy-6-hydroxymethyldihydropteridine pyrophosphokinase (P0C936; by similarity)
- Pseudomonas aeruginosa (strain ATCC 15692 / DSM 22644 / CIP 104116 / JCM 14847 / LMG 12228 / 1C / PRS 101 / PAO1): folK, 2-amino-4-hydroxy-6-hydroxymethyldihydropteridine pyrophosphokinase (Q9HV71; by similarity)
- Pseudomonas putida (Arthrobacter siderocapsulatus): folK, 2-amino-4-hydroxy-6-hydroxymethyldihydropteridine pyrophosphokinase (O87790; by similarity)
- Schizosaccharomyces pombe (strain 972 / ATCC 24843) (Fission yeast): fol1, Folic acid synthesis protein fol1 (Q4LB35; by similarity)
- Streptococcus pneumoniae (strain ATCC BAA-255 / R6): sulD, Bifunctional folate synthesis protein (P59657; by similarity)
- Streptococcus pyogenes: folK, 2-amino-4-hydroxy-6-hydroxymethyldihydropteridine pyrophosphokinase (P0C0G2; by similarity)
- Streptococcus pyogenes serotype M1: folK, 2-amino-4-hydroxy-6-hydroxymethyldihydropteridine pyrophosphokinase (P0C0G3; by similarity)
- Streptococcus pyogenes serotype M18 (strain MGAS8232): folK, 2-amino-4-hydroxy-6-hydroxymethyldihydropteridine pyrophosphokinase (Q8P151; by similarity)
- Streptococcus pyogenes serotype M3 (strain ATCC BAA-595 / MGAS315): folK, 2-amino-4-hydroxy-6-hydroxymethyldihydropteridine pyrophosphokinase (P0DB10; by similarity)
- Streptococcus pyogenes serotype M3 (strain SSI-1): folK, 2-amino-4-hydroxy-6-hydroxymethyldihydropteridine pyrophosphokinase (P0DB11; by similarity)
- Streptococcus pyogenes serotype M6 (strain ATCC BAA-946 / MGAS10394): folK, 2-amino-4-hydroxy-6-hydroxymethyldihydropteridine pyrophosphokinase (Q5XCA6; by similarity)
- Synechocystis sp. (strain ATCC 27184 / PCC 6803 / Kazusa): folK, 2-amino-4-hydroxy-6-hydroxymethyldihydropteridine pyrophosphokinase (P72736; by similarity)

Literature: PMID:4304228, PMID:1657875, PMID:8385663, PMID:2168367, PMID:15169867
